Cdh6 (MGI:MGI:107435)
Organism: Mus musculus
Type: Gene Ontology causal activity model

Annotated activities:
- Cdh6 acts causally upstream of or within Notch signaling pathway [direct assay: PMID 23117660]
Other statements:
- Cdh6 (located in plasma membrane) [direct assay: PMID 12139922]